SynGO synapse annotation of Farp1
GO-CAM causal activity model. Organism: Rattus norvegicus.
Rationale: Fig.7C,D shows that Farp1 regulates postsynaptic Rac1 using an optical probe for Rac1 activity, with knockdown of Farp1 reducing Rac1 activity and overexpression of Farp1 increasing it. Farp1 promotes steady-state spine F-actin amounts as shown in Fig.8A,B,D and F-actin assembly in spines as shown in Fig. 8C,D.. Experimental description: 1/11/2017 Pim - Cells: "Primary hippocampal neurons were dissected at P0 from rats or SynCAM 1 KO mice" - Cells in Fig.7 are rat (panel A/D). - Cells in Fig.8 are rat.
Gene products: Farp1

Annotated activities:
1. activity of Farp1 [PMID 23209303]
   part of: postsynaptic actin cytoskeleton organization (occurs in glutamatergic synapse (part of hippocampal formation)) [PMID 23209303]